MNXR119847: acyl-lipid (11-3)-desaturase

Reaction: an (8Z,11Z,14Z)-icosatrienoyl-containing glycerolipid + 2 an oxidized b-type cytochrome + 2 H2O = an (11Z,14Z)-icosadienoyl-containing glycerolipid + 2 a reduced b-type cytochrome + O2
Not balanced or not checked.
Compounds:
- an (8Z,11Z,14Z)-icosatrienoyl-containing glycerolipid (MNXM146020; chebi:90076), C20H33O*, charge 0, SMILES [*]C(=O)CCCCCC/C=C\C/C=C\C/C=C\CCCCC
- an oxidized b-type cytochrome (MNXM726594; metacycM:Cytochromes-B-Oxidized), C34H30FeN4O4*, charge -1, SMILES [*][Fe-]123N4C5=CC6=[N+]1C(=CC1=C(C=C)C(C)=C(C=C7C(C)=C(CCC(=O)[O-])C(=[N+]72)C=C4C(CCC(=O)[O-])=C5C)N13)C(C)=C6C=C
- H2O (WATER; mnx:WATER), H2O, charge 0, SMILES [H]O[H]
- an (11Z,14Z)-icosadienoyl-containing glycerolipid (MNXM146659; chebi:88252), C20H35O*, charge 0, SMILES [*]C(=O)CCCCCCCCC/C=C\C/C=C\CCCCC
- a reduced b-type cytochrome (MNXM726611; metacycM:Cytochromes-B-Reduced), C34H30FeN4O4*, charge -2, SMILES [*][Fe-2]123N4C5=CC6=[N+]1C(=CC1=C(C=C)C(C)=C(C=C7C(C)=C(CCC(=O)[O-])C(=[N+]72)C=C4C(CCC(=O)[O-])=C5C)N13)C(C)=C6C=C
- O2 (MNXM735438; chebi:15379), O2, charge 0, SMILES O=O
EC numbers: 1.14.19.4 (acyl-lipid (11-3)-desaturase)

The same reaction in each source database:
- MetaCyc RXN-16099: a [glycerolipid]-(11Z,14Z)-icosadienoate + dioxygen + 2 a ferrocytochrome b5 + 2 H+ => a [glycerolipid]-di-homo-gamma-linolenate + 2 H2O + 2 a ferricytochrome b5
